Text mining of the figure suggests these Homo sapiens genes: BAX, BCL2

Caption: Inhibition of Bcl-2 protein in MDA-MB-231 cells by C. hystrix, citronellal, and citronellol leading to activation of caspase dependent apoptotic pathway.
Paper: Anticancer Effect of Citrus hystrix DC. Leaf Extract and Its Bioactive Constituents Citronellol and, Citronellal on the Triple Negative Breast Cancer MDA-MB-231 Cell Line. Yathsoeung Ho, et al. Pharmaceuticals (Basel). 2020 Dec;13(12):476. PMC7766836, Figure 9
Pathway figure: Inhibition of Bcl-2 protein in MDA-MB-231 cells by C
